Organism: Homo sapiens

Regulation collected from pathway and interaction resources:
- PTN (Pleiotrophin) acts on [this gene product] [Cellinker, EMBRACE, Fantom5, HPRD, Ramilowski2015, SPIKE, iTALK; PMID 16169070, 16713569]
- Binding partners, no direction known: CDH9 [HPRD, SPIKE; PMID 10861224]; COPS6 [HPRD, SPIKE; PMID 16169070]; CTNNA1 [SPIKE; PMID 10861224]

Intercellular roles and location: adhesion, cell adhesion, cell surface, extracellular, intracellular, plasma membrane, plasma membrane transmembrane, receptor, transmembrane, transmembrane predicted

Target: CDH10
Identifier: Q9Y6N8
Protein name: Cadherin-10